Reaction: Taxa-4(20),11(12)-dien-5alpha-acetoxy-10beta-ol <=> Baccatin III
KEGG reaction R06319

Equation
Taxa-4(20),11(12)-dien-5alpha-acetoxy-10beta-ol <=> Baccatin III

Compounds
  Taxa-4(20),11(12)-dien-5alpha-acetoxy-10beta-ol (C11898, C22H34O3)
  Baccatin III (C11900, C31H38O11)

Pathways
  Diterpenoid biosynthesis (map00904)
  Biosynthesis of secondary metabolites (map01110)

Comment
  unclear reaction
  multi-step reaction
